A biosynthetic gene cluster
Organism: uncultured Prochloron sp. 06037A (NCBI taxon 503010)
Biosynthetic class: ribosomal, RiPP (RiPP type Cyanobactin; precursor peptide truE1, core TLPVPTLC, TVPTLC)
Locus: EU290742.1. Evidence linking the locus to the compound: Heterologous expression
Annotation: completeness complete, quality questionable.

Genes, in cluster order
- truA (ACA04487.1): TruA. predicted role: biosynthetic; domains Peptidase_S8, cyanobactin_synth
- truB (ACA04488.1): TruB. predicted role: biosynthetic, additional; domains triceptide_precursor
- truC (ACA04489.1): TruC
- truD (ACA04490.1): TruD. predicted role: biosynthetic, additional; domains Cyanobactin_D_RRE, Goadsporin_CD_RRE, NHLP_CD_RRE, YcaO, TIGR03604
- truE1 (ACA04491.1): TruE1. predicted role: biosynthetic; domains TIGR03678, cyanobactin_precursor
- truF1 (ACA04492.1): TruF1
- truF2 (ACA04493.1): TruF2
- truG (ACA04494.1): TruG. predicted role: biosynthetic; domains Peptidase_S8, cyanobactin_synth

References: PMID 18425112

This cluster makes patellin 2, patellin 3 (MIBiG BGC0000477).

Compounds
- patellin 2: C37H60N6O7S, 732.4244 Da; SMILES CC(C)C[C@H]1C2=N[C@H](CS2)C(=O)N[C@H](C(=O)N[C@H](C(=O)N3CCC[C@H]3C(=O)N[C@H](C(=O)N1)C(C)OC(C)(C)C=C)C(C)C)C(C)OC(C)(C)C=C; database ids pubchem:24762149
- patellin 3: C48H78N8O9S, 942.5612 Da; SMILES C[C@H]([C@H]1C(=O)N[C@H](C(=O)N2CCC[C@H]2C(=O)N[C@H](C(=O)N3CCC[C@H]3C(=O)N[C@H](C(=O)N[C@H](C4=N[C@@H](CS4)C(=O)N1)CC(C)C)C(C)OC(C)(C)C=C)C(C)C)CC(C)C)OC(C)(C)C=C; database ids pubchem:24762150